MNXR129838: reaction in the MetaNetX namespace

Reaction: Tyr-Ala (MNXM728477) + H2O (WATER) = alanine (MNXM733981) + L-tyrosine (MNXM76)
Mass and charge balanced.
Compounds:
- Tyr-Ala (MNXM728477; sabiorkM:25534), C12H16N2O4, charge 0, SMILES CC(N=C(O)C(N)CC1=CC=C(O)C=C1)C(=O)O
- H2O (WATER; mnx:WATER), H2O, charge 0, SMILES [H]O[H]
- alanine (MNXM733981; chebi:16449), C3H7NO2, charge 0, SMILES CC(N)C(=O)O
- L-tyrosine (MNXM76; chebi:58315), C9H11NO3, charge 0, SMILES [NH3+][C@@H](CC1=CC=C(O)C=C1)C(=O)[O-]
EC numbers: 3.4.13

The same reaction in each source database:
- SABIO-RK 10569: H2O + Tyr-Ala = Alanine + Tyrosine
